Causal activity model. Organism: Homo sapiens.

1. nucleotide-sugar transmembrane transporter activity, enabled by SLC35D2 [direct assay: PMID 15082721]
   occurs in: Golgi apparatus [PMID 15082721]
   primary input: UDP-N-acetyl-alpha-D-glucosamine(2-) [PMID 15082721]
2. nucleotide-sugar transmembrane transporter activity, enabled by SLC35D2 [direct assay: PMID 15082721]
   occurs in: Golgi apparatus [PMID 15082721]
   primary input: UDP-D-glucose(2-) [PMID 15082721]
3. nucleotide-sugar transmembrane transporter activity, enabled by SLC35D2 [direct assay: PMID 15082721]
   occurs in: Golgi apparatus [PMID 15082721]
   primary input: GDP-D-mannose(2-) [PMID 15082721]

Gene products: SLC35D2

Model: SLC35D2 (HGNC:20799)